Pathway: eIF5A hypusination
Organism: Saccharolobus islandicus (strain L.S.2.15 / Lassen #1) (Sulfolobus islandicus)

Class: Protein modification

Member: Probable deoxyhypusine synthase, gene dys (LS215_1343), UniProt C3MPN8, EC 2.5.1.46
  [eIF5A protein]-L-lysine + spermidine = [eIF5A protein]-deoxyhypusine + propane-1,3-diamine [RHEA:33299]
  Cofactors: NAD(+)
  Function: Catalyzes the NAD-dependent oxidative cleavage of spermidine and the subsequent transfer of the butylamine moiety of spermidine to the epsilon-amino group of a specific lysine residue of the eIF-5A precursor protein to form the intermediate deoxyhypusine residue.
  Evidence for the pathway: by sequence model
